L-tryptophan biosynthesis in Methanococcus maripaludis (strain C7 / ATCC BAA-1331)

Class: Amino-acid biosynthesis

Sub-pathway: L-tryptophan from chorismate
Step 2 of 5: Anthranilate phosphoribosyltransferase, gene trpD (MmarC7_0249), UniProt A6VFU3, EC 2.4.2.18
  N-(5-phospho-beta-D-ribosyl)anthranilate + diphosphate = 5-phospho-alpha-D-ribose 1-diphosphate + anthranilate [RHEA:11768]
  Cofactors: Mg(2+)
  Evidence for the pathway: by sequence model
Step 3 of 5: N-(5'-phosphoribosyl)anthranilate isomerase, gene trpF (MmarC7_0246), UniProt A6VFU0, EC 5.3.1.24
  N-(5-phospho-beta-D-ribosyl)anthranilate = 1-(2-carboxyphenylamino)-1-deoxy-D-ribulose 5-phosphate [RHEA:21540]
  Evidence for the pathway: by sequence model
Step 5 of 5: Tryptophan synthase alpha chain, gene trpA (MmarC7_0244), UniProt A6VFT8, EC 4.2.1.20
  (1S,2R)-1-C-(indol-3-yl)glycerol 3-phosphate + L-serine = D-glyceraldehyde 3-phosphate + L-tryptophan + H2O [RHEA:10532]
  Evidence for the pathway: by sequence model
